PYRIMIDINE_SALVAGE_PATHWAY
Arabidopsis thaliana, PlantGSEA

pyrimidine salvage pathway

Collection: other

Genes (9):
UKL2, URH1, UPP, UKL4, UK/UPRT1, AT1G26190, UKL3, UKL5, AT1G73980
